butyryl-[acp]:NAD+ trans-2-oxidoreductase
KEGG reaction R04429

Equation
Butyryl-[acp] + NAD+ <=> But-2-enoyl-[acyl-carrier protein] + NADH + H+

Compounds
NAD+ (C00003, C21H28N7O14P2)
NADH (C00004, C21H29N7O14P2)
H+ (C00080, H)
But-2-enoyl-[acyl-carrier protein] (C04246, C4H5OSR)
Butyryl-[acp] (C05745, C4H7OSR)

Substrate-product pairs
NAD+ / NADH (RC00001)
But-2-enoyl-[acyl-carrier protein] / Butyryl-[acp] (RC00076)

Pathways
Fatty acid biosynthesis (map00061)
Metabolic pathways (map01100)
Fatty acid metabolism (map01212)

Modules
Fatty acid biosynthesis, elongation (M00083)

Enzymes
enoyl-[acyl-carrier-protein] reductase (NADH) (EC 1.3.1.9)
(EC 2.3.1.-)

Orthologs
enoyl-[acyl-carrier protein] reductase I (fabI, K00208): Arabidopsis MOD1; E. coli fabI
enoyl-[acyl-carrier protein] reductase / trans-2-enoyl-CoA reductase (NAD+) (fabV, ter, K00209)
enoyl-[acyl-carrier protein] reductase II (fabK, K02371)
fatty acid synthase, bacteria type (fas, K11533)
